Regulated entity: SEC16A
Type: protein
Organism: Homo sapiens
Identifier: O15027
Protein name: Protein transport protein Sec16A

Curated causal relations that act on it:
- TFG (Protein TFG) up-regulates SEC16A by binding.
  Evidence (PMID 21478858; Homo sapiens): We identify tfg-1, a new conserved regulator of protein secretion that interacts directly with sec-16 and controls the export of cargoes from the endoplasmic reticulum in caenorhabditis elegans. Hydrodynamic studies indicate that tfg-1 forms hexamers that facilitate the co-assembly of sec-16 with copii subunits.
- MAPK1 (Mitogen-activated protein kinase 1) up-regulates the activity of SEC16A by phosphorylation.
  Evidence (PMID 20548102; Homo sapiens): Recombinant active ERK2 also phosphorylated Sec16 (XREF_FIG).